OR52E2 (olfactory receptor, family 52, subfamily E, member 2)
Signalling relations curated in SPIKE. Organism: Homo sapiens.

- Member of: Olfactory receptors-F52 (family)